Pathway figure: Prostaglandin F2Alpha-F-prostanoid receptor regulates CXCL8 expression in endometrial adenocarcinoma cells via the calcium–calcineurin–NFAT pathway
Paper: Prostaglandin F2α-F-prostanoid receptor regulates CXCL8 expression in endometrial adenocarcinoma cells via the calcium–calcineurin–NFAT pathway. Kurt J. Sales, et al. Biochim Biophys Acta. 2009 Dec;1793(12):1917-1928. PMC2806519, F8
Candidate Homo sapiens genes, from OCR of the figure and alias matching: CXCL8, PGF, CXCR2, RCAN3, RCAN2, RCAN1
Candidate Mus musculus genes, from OCR of the figure and alias matching: Pgf, Cxcr2, Rcan3, Rcan2, Rcan1

Caption: Summary. A schematic summary of our findings which includes the points of inhibition of the various inhibitors outlined in on the signalling cascade. PGF2α-FP receptor activation in endometrial adenocarcinoma cells promotes the induction of RCAN1-4 and CXCL8 via the Gq-PLC-PKC–calcium–calcineurin–NFAT cascade. The expression of RCAN1-4 and CXCL8 are reciprocal and RCAN1-4 expression precedes CXCL8 expression by 4–8 h. We found that RCAN1-4 acts as a negative regulator of the calcineurin pathway to prevent over induction of CXCL8, such that when levels of RCAN1-4 are high, CXCL8 levels are suppressed. When RCAN1-4 levels wane over time, CXCL8 expression is induced to maximal to promote tumour cell proliferation via the CXCR2 receptor on epithelial cells.
